Pathway figure: Current understanding of molecular mechanisms regulating spermatogonial stem cell (SSC) self-renewal in mice
Paper: Regulation of Spermatogonial Stem Cell Self-Renewal in Mammals. Jon M. Oatley, et al. Annu Rev Cell Dev Biol. ;24:263-286. PMC4066667, Figure 3
Text mining of the figure suggests these Homo sapiens genes: GDNF, EGF, FYN, LYN, HCK, ETV5, LHX1, BCL6B, TAF4B

Caption: Current understanding of molecular mechanisms regulating spermatogonial stem cell (SSC) self-renewal in mice. Glial cell line–derived neurotrophic factor (GDNF) is the only growth factor demonstrated to have an essential role in regulating SSC self-renewal, and basic fibroblast growth factor (bFGF) or epidermal growth factor (EGF) enhances this influence. GDNF binds to a receptor complex consisting of c-Ret tyrosine kinase and the GPI (glycosyl phosphatidylinositol)-anchored binding molecule Gfrα1 (GDNF family receptor alpha 1). This interaction activates PI3K (phosphoinositide 3-kinase) and Src family kinase (SFK) intercellular signaling mechanisms, leading to downstream activation of Akt signaling, which influences general cellular functions such as survival and proliferation. SFK signaling also elicits a second pathway leading to the regulation of specific gene expression levels that are important for SSC self-renewal. The transcription factor–encoding genes bcl6b (B cell CLL/lymphoma 6, member B; also termed bazf), etv5 (Ets variant gene 5; also termed erm), and lhx1 (Lim homeobox protein 1; also termed lim1) are regulated through the SFK-activated pathway and are important for the maintenance of self-renewing SSC cultures. Five of the eight known mammalian SFK isoforms—c-Src (Rous sarcoma oncogene), Yes (Yamaguchi sarcoma viral oncogene), Fyn (Fyn proto-oncogene), Lyn (Lyn tyrosine kinase), and Hck (hemopoietic cell kinase)—are expressed in mouse SSCs. Additionally, observations of disrupted spermatogenesis in null mutant mice have pointed to an essential role of the transcription factors Plzf (promyelocytic leukemia zinc finger protein) and Taf4b [TATA box–binding protein (TBP)-associated factor 4b] in mouse SSC self-renewal. However, GDNF does not influence the expression of either Plzf or Taf4b in cultured SSCs, and the importance of either molecule in SSC self-renewal in vitro has not been determined. To date, mechanisms by which bFGF or EGF influences the self-renewal and survival of SSCs have not been reported.
